Target: AGXT
Organism: Homo sapiens
Identifier: P21549
Protein name: Alanine--glyoxylate aminotransferase

Regulation collected from pathway and interaction resources:
1. Transcription factors without a cited paper, each regulates transcription of AGXT: CEBPA [PAZAR, RegNetwork, TRED, DoRothEA confidence A]
2. Binding partners, no direction known: AGXT [DIP, HINT, HuRI, IntAct; PMID 22529745, 12899834, 23589421, 24205397, 25369882, 28916765, 35481644, 32296183]; PEX5 [DIP, HINT, HPRD, IntAct; PMID 22529745, 25369882, 15911627]; SNCAIP [HPRD, SPIKE; PMID 16169070]

Intercellular roles and location: intracellular